cdk regulation of dna replication
Signed pathway graph from BioCarta. Organism: Homo sapiens.
Genes (5): CDC6, CDK2, CDKN1B, CDT1, KITLG

- Cyclin E/CDK2/p27 is a complex of CDKN1B, Cyclin E/CDK2
- ORC/CDC6/CDT1 is a complex of CDT1, CDC6, ORC
- ORC/CDC6/CDT1/Mcm2-7 is a complex of Mcm2-7, ORC/CDC6/CDT1
- ORC/CDC6/CDT1/Mcm2-7/SCF is a complex of KITLG, ORC/CDC6/CDT1/Mcm2-7
- ORC/CDC6/CDT1/Mcm2-7/SCF promotes (+) regulation of DNA replication initiation (process)
- ORC/CDC6/CDT1/Cyclin E/CDK2/p27 is a complex of Cyclin E/CDK2/p27, ORC/CDC6/CDT1
- ORC/CDC6/CDT1/Cyclin E/CDK2/p27 suppresses (-) regulation of DNA replication initiation (process)